Organism: Mus musculus
Assembly: Heterotrimer

Components:
- Col1a1 (Collagen alpha-1(I) chain, UniProt P11087), 2 copies
- Col1a2 (Collagen alpha-2(I) chain, UniProt Q01149), 1 copy

Evidence: biological system reconstruction evidence based on orthology evidence used in manual assertion (ECO:0005544)
References: PMID 1916105, PMID 17876790

Complex: Collagen type I trimer
Complex Portal accession: CPX-2956
Also called: Type I collagen

Form the fibrils of tendon, ligaments and bones, also present in skin. In bones the fibrils are mineralized with calcium hydroxyapatite.

Properties: Triple-helices consisting of about 1000 amino acids per chain forming a coiled coil structure. Each polypeptide forms a left-handed helix in which every third residue, glycine, comes into the center of the superhelix. Propeptides (telopeptides) at both ends of the molecular precursor undergo highly complex fibrillogenesis.

Gene Ontology: collagen type I trimer (GO:0005584); extracellular matrix structural constituent (GO:0005201); collagen fibril organization (GO:0030199)